Pathway: diglucosyl-diacylglycerol biosynthesis
Organism: Staphylococcus aureus (strain Mu3 / ATCC 700698)

Class: Glycolipid metabolism

Member: Processive diacylglycerol beta-glucosyltransferase, gene ugtP (SAHV_1011), UniProt A7X0P5, EC 2.4.1.315
  a 1,2-diacyl-3-O-(beta-D-glucopyranosyl)-sn-glycerol + UDP-alpha-D-glucose = a 1,2-diacyl-3-O-(beta-D-Glc-(1->6)-beta-D-Glc)-sn-glycerol + UDP + H(+) [RHEA:39031]
  a 1,2-diacyl-sn-glycerol + UDP-alpha-D-glucose = a 1,2-diacyl-3-O-(beta-D-glucopyranosyl)-sn-glycerol + UDP + H(+) [RHEA:17285]
  Location: Cell membrane
  Evidence for the pathway: by sequence model
